Steps of a mouse lipid pathway (LIPID MAPS):

Start: Lanosterol [lanosta-8,24-dien-3β-ol] (C30H50O), LMST01010017, formed by Lss
1. Lanosterol => 24,25-dihydrolanosterol [5α-lanost-8-en-3β-ol] (C30H52O), LMST01010087; enzyme: Dhcr24
2. 24,25-dihydrolanosterol => 4,4-dimethyl-14α-hydroxymethyl-5α-cholest-8-en-3β-ol (C30H52O2), LMST01010224; enzyme: Cyp51
3. 4,4-dimethyl-14α-hydroxymethyl-5α-cholest-8-en-3β-ol => 4,4-dimethyl-14α-formyl-5α-cholest-8-en-3β-ol (C30H50O2), LMST01010223; enzyme: Cyp51
4. 4,4-dimethyl-14α-formyl-5α-cholest-8-en-3β-ol => 4,4-dimethylcholesta-8,14-dienol [4,4-dimethyl-5α-cholesta-8,14-dien-3β-ol] (C29H48O), LMST01010277; enzyme: Cyp51
5. 4,4-dimethylcholesta-8,14-dienol => 4,4-Dimethylcholest-8-enol [4,4-Dimethyl-5α-cholesta-8-en-3β-ol] (C29H50O), LMST01010225; enzyme: Tm7sf2
6. 4,4-Dimethylcholest-8-enol => 4α-hydroxymethyl-4β-methyl-5α-cholesta-8-en-3β-ol (C29H50O2), LMST01010233; enzyme: Sc4mol
7. 4α-hydroxymethyl-4β-methyl-5α-cholesta-8-en-3β-ol => 4α-formyl-4β-methyl-5α-cholesta-8-en-3β-ol (C29H48O2), LMST01010230; enzyme: Sc4mol
8. 4α-formyl-4β-methyl-5α-cholesta-8-en-3β-ol => 4α-carboxy-4β-methyl-5α-cholesta-8-en-3β-ol (C29H48O3), LMST01010227; enzyme: Sc4mol
9. 4α-carboxy-4β-methyl-5α-cholesta-8-en-3β-ol => 4α-methyl-5α-cholesta-8-en-3-one (C28H46O), LMST01010236; enzyme: Nsdhl
10. 4α-methyl-5α-cholesta-8-en-3-one => 4α-methylcholest-8-en-3β-ol [4α-methyl-5α-cholest-8-en-3β-ol] (C28H48O), LMST01010197; enzyme: Hsd17b7
11. 4α-methylcholest-8-en-3β-ol => 4α-hydroxymethyl-5α-cholesta-8-en-3β-ol (C28H48O2), LMST01010235; enzyme: Sc4mol
12. 4α-hydroxymethyl-5α-cholesta-8-en-3β-ol => 4α-formyl-5α-cholesta-8-en-3β-ol (C28H46O2), LMST01010231; enzyme: Sc4mol
13. 4α-formyl-5α-cholesta-8-en-3β-ol => 4α-carboxy-5α-cholesta-8-en-3β-ol (C28H46O3), LMST01010228; enzyme: Sc4mol
14. 4α-carboxy-5α-cholesta-8-en-3β-ol => 5α-cholest-8-en-3-one (C27H44O), LMST01010239; enzyme: Nsdhl
15. 5α-cholest-8-en-3-one => Zymostenol [5α-cholest-8-en-3β-ol] (C27H46O), LMST01010096; enzyme: Hsd17b7
16. Zymostenol => Lathosterol [cholest-7-en-3β-ol] (C27H46O), LMST01010089; enzyme: Ebp
17. Lathosterol => 7-dehydrocholesterol [cholesta-5,7-dien-3β-ol] (C27H44O), LMST01010069; enzyme: Sc5d
18. 7-dehydrocholesterol => Cholesterol [cholest-5-en-3β-ol] (C27H46O), LMST01010001; enzyme: Dhcr7

Together, these records describe Cholesterol Biosynthesis (Kandustch-Russell).